# Hydroxyacid-oxoacid transhydrogenase, mitochondrial (gene ADHFE1, UniProt A6QP15, BMDBP00595)

Organism: Bos taurus
Type: enzyme
EC: 1.1.99.24
General function: Energy production and conversion
Specific function: Catalyzes the cofactor-independent reversible oxidation of gamma-hydroxybutyrate (GHB) to succinic semialdehyde (SSA) coupled to reduction of 2-ketoglutarate (2-KG) to D-2-hydroxyglutarate (D-2-HG). L-3-hydroxybutyrate (L-3-OHB) is also a substrate for HOT when using 2-KG as hydrogen acceptor, resulting in the formation of D-2-HG (By similarity).

## Associated metabolites
Acetoacetic acid; Oxoglutaric acid; (S)-3-Hydroxybutyric acid; Gamma-Butyrolactone; D-2-Hydroxyglutaric acid; 4-Hydroxybutyric acid; Succinic acid semialdehyde; Hydrogen